Pathway figure: Occult hepatitis B virus pre-S mutations lead to cell cycle dysregulation and aberrant proliferation through activation of the Akt/mTOR/Cyclin D1 signaling pathway
Paper: Potential oncogenic role of occult hepatitis B virus pre-S mutations: Activation of Akt/mTOR/Cyclin D1 signaling drives cell cycle dysregulation and proliferation in hepatocellular carcinogenesis. Huizhen Sun, et al. Genes Dis. 2026 Sep;13(5). PMC13285653, F7
Automatic matches of the figure's words to Homo sapiens gene names (unchecked): LHB, MTOR, CCND1, CDK4, CDK6

Caption: Occult hepatitis B virus pre-S mutations lead to cell cycle dysregulation and aberrant proliferation through activation of the Akt/mTOR/Cyclin D1 signaling pathway. Employing an experimental approach involving cell transfection, Western blotting analysis, real-time quantitative PCR, flow cytometry, cell proliferation analysis, and inhibitor treatment (left panel), this study demonstrated that occult HBV infection (OBI)-associated pre-S mutations (E39K, D44N, N98T, H128R, and I161T) activate Akt/mTOR signaling pathway, up-regulate Cyclin D1 expression, promote retinoblastoma protein (Rb) phosphorylation, drive G1/S phase transition in the cell cycle, and ultimately enhance cell proliferation. Large hepatitis B surface protein (LHBs) likely plays a critical role in mediating the process (right panel). mTOR, mammalian target of rapamycin; S6K, S6 kinase; CDK, cyclin-dependent kinase
